OptFlux repository model iCY1106: Metabolism of Other Amino Acids:beta-Alanine metabolism
Organism: an organism that the file does not name
7 reactions and 8 genes.

- H2O + nad+ + 3-aminopropanal → 2 H+ + NADH + beta-alanine in the cytoplasm. aldehyde dehydrogenase (NAD[c] +) (EC 1.2.1.3), encoded by (MA-073-414) or (MA-115-3) or (MA-090-227) or (MA-173-218).
- H+ + l-aspartate ⇌ CO2 + beta-alanine in the cytoplasm. glutamate decarboxylase (EC 4.1.1.15), encoded by MA-055-308.
- adenosine 5'-triphosphate + beta-alanine + (r)-pantoate → H+ + adenosine 5'-monophosphate + diphosphate + (r)-pantothenate in the cytoplasm. Pantoate-beta-alanine ligase (EC 6.3.2.1), encoded by MA-139-388.
- nad+ + H2O + 3-aminopropanal → NADH + 2 H+ + beta-alanine in the mitochondrion. aldehyde dehydrogenase (NAD[c] +) (EC 1.2.1.3), encoded by (MA-173-218) or (MA-184-103).
- nad+ + H2O + 4-aminobutanal → NADH + 2 H+ + 4-aminobutanoate in the mitochondrion. aldehyde dehydrogenase (NAD[c] +) (EC 1.2.1.3), encoded by (MA-173-218) or (MA-184-103).
- H2O [cytoplasm] + ubiquinone [mitochondrion] + spermidine [cytoplasm] → ubiquinol [mitochondrion] + 4-aminobutanal [cytoplasm] + trimethylenediamine [cytoplasm]. Deoxyhypusine synthase (EC 1.5.99.6), encoded by MA-067-1.
- H2O + nad+ + 4-aminobutanal → 2 H+ + NADH + 4-aminobutanoate in the cytoplasm. aldehyde dehydrogenase (NAD[c] +) (EC 1.2.1.3), encoded by (MA-073-414) or (MA-115-3) or (MA-090-227) or (MA-173-218).

Genes: MA-073-414, MA-115-3, MA-090-227, MA-173-218, MA-184-103, MA-055-308, MA-139-388, MA-067-1